Organism: Homo sapiens

Regulation collected from pathway and interaction resources:
1. TGFBR1 (TGF-beta receptor type-1) acts on [this gene product] [HPRD, PhosphoPoint; PMID 15761153]
2. Binding partners, no direction known: CDKN1C [HPRD, SPIKE; PMID 18660753]; FXYD3 [HPRD, SPIKE; PMID 16169070]; SKP1 [HINT, HuRI, IntAct; PMID 18660753, 33961781, 32296183]

Intercellular roles and location: intracellular

Target: FBXL12
Identifier: Q9NXK8
Protein name: F-box/LRR-repeat protein 12